Exploring Metabolomics to Innovate Management Approaches for Fall Armyworm (Spodoptera frugiperda [J.E. Smith]) Infestation in Maize (Zea mays L.)
Exploring Metabolomics to Innovate Management Approaches for Fall Armyworm (Spodoptera frugiperda [J.E. Smith]) Infestation in Maize (Zea mays L.). Jayasaravanan Desika, et al. Plants (Basel). 2024 Sep;13(17). PMC11397220, F6

Benzoxazinoid biosynthetic pathway
